RFX5: innate immunity interactions
Curated in InnateDB. Organism: Homo sapiens.

- CIITA interacts with RFX5 (physical association; RFX5 dna). chromatin immunoprecipitation assays, lymphocyte, Burkitt lymphoma cell line, PMID 18437201
- COL1A2 interacts with RFX5 (physical association; COL1A2 dna). affinity chromatography technology, embryonic kidney cell line, PMID 19465385; chromatin immunoprecipitation assays, embryonic kidney cell line, PMID 19465385
- HLA-DRA interacts with RFX5 (physical association). unspecified method, PMID 12933903; chromatin immunoprecipitation assays, lymphocyte, Burkitt lymphoma cell line, PMID 10072067
- RAB4B interacts with RFX5 (physical association; RFX5 dna, RAB4B dna). chromatin immunoprecipitation assays, lymphocyte, Burkitt lymphoma cell line, PMID 17175541
- RFXANK interacts with RFX5 (physical association). anti tag coimmunoprecipitation, embryonic kidney cell line, PMID 19465385